Deisopropylhydroxyatrazine (cpd03965) in ModelSEED biochemistry

formula C5H9N5O, charge 0, mass 155.0; SMILES CCNc1nc(=O)nc(N)[nH]1; InChIKey XRVCXZWINJOORX-UHFFFAOYSA-N

Synonyms: 2-hydroxy-4-amino-6-isopropylamino-s-triazine; 2-hydroxy-4-ethylamino-6-amino-s-triazine; N-ethylammeline; OAIT; OEAT; deethylhydroxyatrazine

KEGG C06557; MetaCyc CPD-806

Formed in:
- H2O + Deisopropylatrazine <=> H+ + Cl- + Deisopropylhydroxyatrazine (rxn06935, EC 3.8.1.-)
- H2O + NH3 + N-Isopropylammelide => CO2 + 7 H+ + Deisopropylhydroxyatrazine (rxn20728)
Consumed in:
- Deisopropylhydroxyatrazine => H2O + Deisopropylatrazine (rxn03857, EC 3.8.1.-)
- H2O + H+ + Deisopropylhydroxyatrazine => NH3 + 2,4-Dihydroxy-6-(N'-ethyl)amino-1,3,5-triazine (rxn03859, EC 3.5.99.-)